EC 1.14.13.51: 6-oxocineole dehydrogenase (BRENDA)
Synonyms: 6-oxocineole oxygenase
KEGG pathways: Biosynthesis of secondary metabolites; Monoterpenoid biosynthesis
MetaCyc pathways: 1,8-cineole degradation

Protein:
- Rhodococcus, Rhodococcus C1 [Williams 1989]

Natural substrates and products:
- 6-oxocineole + NADPH + O2 -> 1,6,6-trimethyl-2,7-dioxabicyclo-[3.2.2]nonan-3-one + NADP+ + H2O (grown on 1,8-cineole or succinate as carbon source; product: this product reacts spontaneously to 3-(1-hydroxy-1-methylethyl)-6-oxoheptanoic acid and subsequently lactonizes to 4,5-dihydro-5,5-dimethyl-4-(3'-oxobutyl)-furan-2(3H)-one); Rhodococcus, Rhodococcus C1 [Williams 1989]

Substrates and products:
- no substrates: substrate analogues, i.e. (+)-camphor, (S)-(+)-carvone, cyclohexanene, 1,3-cyclohexanedione, dihydrocarvone, 2-, 3-, and 4-methylcyclohexanone, fenchone, menthone, pinan-3-one, pulegone, verbenone; Rhodococcus, Rhodococcus C1 [Williams 1989]
- 6-oxocineole + NADPH + O2 -> 1,6,6-trimethyl-2,7-dioxabicyclo-[3.2.2]nonan-3-one + NADP+ + H2O (product: this product reacts spontaneously to 3-(1-hydroxy-1-methylethyl)-6-oxoheptanoic acid and subsequently lactonizes to 4,5-dihydro-5,5-dimethyl-4-(3'-oxobutyl)-furan-2(3H)-one); Rhodococcus, Rhodococcus C1 [Williams 1989]

Cofactors:
- NADP+; Rhodococcus [Williams 1989]
- NADPH; Rhodococcus [Williams 1989]

Specific activity:
- 0.001 µmol/min/mg (succinate grown cells); Rhodococcus [Williams 1989]
- 0.3-0.4 µmol/min/mg (1,8-cineole-grown cells); Rhodococcus [Williams 1989]

pH optimum:
- 9; Rhodococcus [Williams 1989]

Stability:
- 5-10 vol% ethanol stabilizes the crude cell extract; Rhodococcus [Williams 1989]

Purification:
- partial; Rhodococcus [Williams 1989]

References:
[Williams 1989] Williams, D.R.; Trudgill, P.W.; Taylor, D.G. Metabolism of 1,8-cineole by a Rhodococcus species: Ring cleavage reactions (1989), J. Gen. Microbiol., 135, 1957-1967.